Organism: Escherichia coli K-12 MG1655
Location: Cell inner membrane; Single-pass membrane protein (Potential)
General function: Involved in transport
Specific function: Required for the export of heme to the periplasm for the biogenesis of c-type cytochromes (Potential)

Metabolites
Adenosine triphosphate; ADP; Heme; Hydrogen ion; Phosphate; Water

Gene Ontology
Component: cell part; integral to membrane; intrinsic to membrane; membrane part
Process: establishment of localization; transport

References
PMID 9278503, PMID 16738553, PMID 7635817

Protein: Heme exporter protein D (ccmD, b2198, UniProt P0ABM5); also called Cytochrome c-type biogenesis protein CcmD